MNXR159384: 2-lysophosphatidylethanolamine O-acyl transferase (18:2(9Z,12Z)/22:6(4Z,7Z,10Z,13Z,16Z,19Z))

Reaction: 1-18:2(9Z,12Z)-2-lysophosphatidylethanolamine + (4Z,7Z,10Z,13Z,16Z,19Z)-docosahexaenoyl-CoA = Phosphatidylethanolamine(18:2(9Z,12Z)/22:6(4Z,7Z,10Z,13Z,16Z,19Z)) + CoA
Not balanced or not checked.
Compounds:
- 1-18:2(9Z,12Z)-2-lysophosphatidylethanolamine (MNXM1091656; biggM:1agpe182)
- (4Z,7Z,10Z,13Z,16Z,19Z)-docosahexaenoyl-CoA (MNXM1104405; chebi:74298), C43H62N7O17P3S, charge -4, SMILES CC/C=C\C/C=C\C/C=C\C/C=C\C/C=C\C/C=C\CCC(=O)SCCNC(=O)CCNC(=O)[C@H](O)C(C)(C)COP(=O)([O-])OP(=O)([O-])OC[C@H]1O[C@@H](N2C=NC3=C2N=CN=C3N)[C@H](O)[C@@H]1OP(=O)([O-])[O-]
- Phosphatidylethanolamine(18:2(9Z,12Z)/22:6(4Z,7Z,10Z,13Z,16Z,19Z)) (MNXM1093897; biggM:pe182n6226n3)
- CoA (MNXM727276; chebi:57287), C21H32N7O16P3S, charge -4, SMILES CC(C)(COP(=O)([O-])OP(=O)([O-])OC[C@H]1O[C@@H](N2C=NC3=C2N=CN=C3N)[C@H](O)[C@@H]1OP(=O)([O-])[O-])[C@@H](O)C(=O)NCCC(=O)NCCS

The same reaction in each source database:
- BiGG LPEAT_LNA_DHA_sn2_c (2-lysophosphatidylethanolamine O-acyl transferase (18:2(9Z,12Z)/22:6(4Z,7Z,10Z,13Z,16Z,19Z))): Coenzyme A + Phosphatidylethanolamine(18:2(9Z,12Z)/22:6(4Z,7Z,10Z,13Z,16Z,19Z)) = Cervonyl coenzyme A + 1-18:2(9Z,12Z)-2-lysophosphatidylethanolamine
